Frizzled (Frizzled GPCRs)
Signalling relations curated in SPIKE. Organism: Homo sapiens.
Frizzled is a family of G protein-coupled receptor proteins that serve as receptors in the Wnt signaling pathway and other signaling pathways. When activated, Frizzled leads to activation of Dishevelled in the cytosol.

- Family with members: FZD5, FZD3, FZD2, FZD8, FZD10, FZD9, FZD6, FZD7, FZD1, FZD4
- Upstream: WNT activates (+) Frizzled. Extracted automatically from Kegg XML filespath:hsa04310 [Komiya 2008, PMID 19279717]
- Upstream: SFRPs inhibits (-) Frizzled. Extracted automatically from Kegg XML filespath:hsa04310 [Bafico 1999, PMID 10347172] [Suzuki 2005, PMID 15828241]
- Upstream: WNT4 activates (+) Frizzled. Extracted automatically from Kegg XML filespath:hsa04310
- Downstream: Frizzled activates (+) DVL by physical interaction [Yokoyama 2010, PMID 20940260] [Wong 2003, PMID 14636582]
- Interacts with: DVL1 [PMID 14636582]